Possible Homo sapiens genes, matched automatically to the figure's text: TNC, MAP1LC3A, SKP2

Caption: Skp2 is able to catalyze the formation of the Lys63-linked polyubiquitin chains targeting TNC, which facilitats the recognition of TNC by the autophagy receptor p62, followed by further degradation by the autophagy-lysosome system. In autophagy-deficient TNBC cells, TNC is accumulated due to an abnormal autophagy-lysosome degradation pathway, resulting in TNBC cells resistance to T-cell-mediated immune attack.
Paper: Autophagy deficiency promotes triple-negative breast cancer resistance to T cell-mediated cytotoxicity by blocking tenascin-C degradation. Zhi-Ling Li, et al. Nat Commun. 2020;11:3806. PMC7393512, F10
Pathway figure: Autophagy deficiency promotes triple-negative breast cancer resistance to T cell-mediated cytotoxicity by blocking tenascin-C degradation
